Pathway figure: Chemerin has immune-mediated tumor-suppressive effects in hepatocellular carcinoma
Paper: More Than an Adipokine: The Complex Roles of Chemerin Signaling in Cancer. Kerry B. Goralski, et al. Int J Mol Sci. 2019 Oct;20(19):4778. PMC6801800, F4
Candidate Homo sapiens genes, from OCR of the figure and alias matching: CSF2, IL6, CCRL2, CD8A, CD8B, NFKB1

Caption: Chemerin has immune-mediated tumor-suppressive effects in hepatocellular carcinoma. Systemic or hepatocyte-secreted chemerin interacts with chemerin1 and CCLR2 on hepatocellular carcinoma cells and endothelial cells to inhibit nuclear factor kappa B (NF-κB) signaling. By unknown mechanisms, this leads to reduced secretion of granulocyte-macrophage colony-stimulating factor (GM-CSF) from tumor cells and IL-6 from hepatocytes. In turn, this leads to reduced tumor infiltration of immunosuppressive and pro-angiogenic myeloid-derived suppressor cells (MDSCs) and increased infiltration of cytotoxic CD8+ T-cells. It is unknown (?) how and if CCRL2-bound chemerin interacts with chemerin1. (−) = Reduction or suppression of a normal pathway and (+) Increase of a normal pathway.
